Zdhhc17 (MGI:MGI:2445110)
GO-CAM causal activity model. Organism: Mus musculus.

Annotated activities:
- Zdhhc17 acts causally upstream of or within protein palmitoylation [direct assay: PMID 15603741]
- Zdhhc17 has palmitoyltransferase activity [direct assay: PMID 15603741]